Lipoprotein biosynthesis (signal peptide cleavage) in Beijerinckia indica subsp. indica (strain ATCC 9039 / DSM 1715 / NCIMB 8712)

Class: Protein modification

Member: Lipoprotein signal peptidase, gene lspA (Bind_1007), UniProt B2II67, EC 3.4.23.36
  Release of signal peptides from bacterial membrane prolipoproteins. Hydrolyzes -Xaa-Yaa-Zaa-|-(S,diacylglyceryl)Cys-, in which Xaa is hydrophobic (preferably Leu), and Yaa (Ala or Ser) and Zaa (Gly or Ala) have small, neutral side chains.
  Location: Cell inner membrane; Multi-pass membrane protein
  Function: This protein specifically catalyzes the removal of signal peptides from prolipoproteins.
  Evidence for the pathway: by sequence model
